Automatic matches of the figure's words to Homo sapiens gene names (unchecked): ERVK-9, ERVK-11, ERVK-19, ADHFE1, ATP6V0C, PLAAT3, SH2D3C, PALM, GNAS, GNAL

Caption: Structure of complex SARS-CoV NSP12 bound to NSP7 and NSP8 co-factors: A Diagram of the SARS-CoV NSP7, 8, and 12 proteins, including conserved motifs, and the protein regions. A. The Metabolism pathway of remdesivir (prodrug) conversion into GS-441,524 (metabloite),. B. Structures of ATP, ADP, and AMP-like (size) compounds also display. We observe that the structures of AMP (complex of NSP3) and GS-441,524 monophosphate (complex of NSP12) are highly similar. The size of ADP-ribose (complex of NSP3) and the GS-441,524- triphosphate are resembles.
Paper: Targeting the vital non-structural proteins (NSP12, NSP7, NSP8 and NSP3) from SARS-CoV-2 and inhibition of RNA polymerase by natural bioactive compound naringenin as a promising drug candidate against COVID-19. Elahe Aleebrahim-Dehkordi, et al. J Mol Struct. 2023 Apr 26 ;1287:135642-135642. PMC10131750, F1
Pathway figure: Targeting the vital non-structural proteins (NSP12, NSP7, NSP8 and NSP3) from SARS-CoV-2 and inhibition of RNA polymerase by natural bioactive compound naringenin as a promising drug candidate against COVID-19
